Pathway figure: Mechanism of action of VEGFA/VEGFR2 pathway on the formation of MA
Paper: Apatinib concurrent gemcitabine for controlling malignant ascites in advanced pancreatic cancer patient. Lijun Liang, et al. Medicine (Baltimore). 2017 Nov;96(47):e8725. PMC5708962, Figure 5
Candidate Homo sapiens genes, from OCR of the figure and alias matching: RASA1, KDR, VEGFA

Caption: Mechanism of action of VEGFA/VEGFR2 pathway on the formation of MA. TKI = tyrosine kinase inhibitor, VEGFA = vascular endothelial growth factor A, VEGFR2 = vascular endothelial growth factor receptor 2.
